A KEGG ortholog group

Functional classification
* KEGG Orthology (KO) > Brite Hierarchies > Protein families: signaling and cellular processes > Transporters
* Transporters > Other transporters > Electrochemical potential-driven transporters

The ortholog described above: branched chain amino acid efflux pump
KEGG ortholog K26605
Symbol: azlC, brnF

Genes in model organisms
* Escherichia coli K-12 MG1655: ygaZ
* Bacillus subtilis subsp. subtilis 168: azlC
* Pseudomonas aeruginosa PAO1: PA2039

Cross-references
* COG: COG1296
* TC: 2.A.78.1

References
* Belitsky BR et al. An lrp-like gene of Bacillus subtilis involved in branched-chain amino acid transport. J Bacteriol 179:5448-57 (1997) PMID:9287000
* Park JH et al. Metabolic engineering of Escherichia coli for the production of L-valine based on transcriptome analysis and in silico gene knockout simulation. Proc Natl Acad Sci U S A 104:7797-802 (2007) PMID:17463081
* Kennerknecht N et al. Export of L-isoleucine from Corynebacterium glutamicum: a two-gene-encoded member of a new translocator family. J Bacteriol 184:3947-56 (2002) PMID:12081967
